# glnQHMP

Organism: Bacillus subtilis 168
Source: DBTBS 4.1

Genes
Genes Synonyms Direction Genome position Function COG ID
glnQ
+ 2802358..2803086 COG1126E
glnH
+ 2803108..2803929 COG0834ET
glnM
+ 2803990..2804640 COG0765E
glnP
+ 2804657..2805313 COG0765E

Operon evidence: Northern blotting (3.0 kb transcript)
Reference: Yoshida K, et al. (2003), Genbank Z69371
Comments: The readthrough terminator downstream of glnH leads to a 1.8 kb transcript.

Promoters

Binding factor Regulation Location Absolute position Binding seq.(cis-element) Experimental evidence
TnrA Positive ND 2801879..2801895 GGGTATATTTTCTGACA Yoshida K, et al. (2003): AR HM GS

Terminator

Terminator sequence Absolute position Position from stop codon Free energy [kcal/mol] Downstream of
GAAAAGGATACTCTTTGGAGAGTATCCTTTTTGCATTAAAAC
     >>>>>>>>>    <<<<<<<<<
2805318..2805339
5..26
-13.4
glnP
ATCCCGGGATGAGCAGGCGATGCTCATCCCAATTTGATAAGGAGTGA
     >>>>>>>>>>     <<<<<<<<<<
2803940..2803964
11..35
-22.7
glnH
